TBC1D31 (Homo sapiens): relations recorded in Comparative Toxicogenomics Database
Pathway Commons computed the links between genes from records about chemicals. Many just mean that two genes share a chemical or a treatment in the cited papers.

TBC1D31 has its expression controlled by NOG [PMID 27188386].
TBC1D31 is affected by 2,3,7,8-tetrachlorodibenzodioxine [PMID 20106945, 21632981]; 2-methylcholine [PMID 21179406]; CGP 52608 [PMID 28238834]; N(alpha)-methyl-L-tryptophan [PMID 31054353]; Resveratrol [PMID 23557933]; aflatoxin B1 [PMID 20106945]; all-trans-retinoic acid [PMID 33167477]; benzo[a]pyrene [PMID 20064835, 27901495]; bisphenol A [PMID 20678512, 30816183, 32145629, 32156529, 32528016, 33670352 and 1 more]; bisphenol F [PMID 31601247]; butan-1-ol [PMID 29432896]; cisplatin [PMID 27392435, 27594783]; copper(II) sulfate [PMID 19549813]; dicrotophos [PMID 28302478]; dorsomorphin [PMID 27188386]; doxorubicin [PMID 29803840]; ethanol [PMID 29432896]; fragrance [PMID 24768652]; isobutanol [PMID 29432896]; methyl methanesulfonate [PMID 23649840]; methylparaben [PMID 31745603]; nickel atom [PMID 25583101]; paracetamol [PMID 22230336, 33387578]; phenylmercury acetate [PMID 26272509, 27188386]; ribonucleotide.
TBC1D31 is affected by temozolomide [PMID 31758290]; trichostatin A [PMID 15901671, 24935251]; valproic acid [PMID 15901671, 17963808, 22083351, 24935251, 25979313, 29154799].
TBC1D31 is in a complex with RORA.